FBXW7
Type: protein
Organism: Homo sapiens
Identifier: Q969H0
Protein name: F-box/WD repeat-containing protein 7

Curated causal relations that act on it:
- NPM1 (Nucleophosmin) up-regulates the quantity of FBXW7 by binding.
  Evidence (PMID 18625840; Mus musculus, MEF cell): We report here that NPM regulates turnover of the c-Myc oncoprotein by acting on the F-box protein Fbw7 , a component of the E3 ligase complex involved in the ubiquitination and proteasome degradation of c-Myc. NPM was required for nucleolar localization and stabili- zation of Fbw7
- AKT1 (RAC-alpha serine/threonine-protein kinase) up-regulates the activity of FBXW7 by phosphorylation at Ser227 (QQRRRITsVQPPTGL).
  Evidence (PMID 21620836; Homo sapiens, HeLa cell): A reciprocal immunoprecipiation with anti-phospho-Akt substrate antibody followed by immunoblotting with anti-FLAG antibodies confirmed these findings (Fig. 1C). We concluded that Fbw7 is phosphorylated at S227 in vivo. Phosphorylation of Fbw7 is required for its biological activity.
- ATM (Serine-protein kinase ATM) up-regulates the activity of FBXW7 by phosphorylation at Ser26 (LRGNPSSsQVDEEQM).
  Evidence (PMID 26774286; Homo sapiens, MiaPaCa-2 cell): In response to ionizing radiation, ATM phosphorylates FBXW7 at serine 26 to recruit it to DNA double-strand break (DSB) sites, whereas activated DNA-PKcs phosphorylates XRCC4 at serines 325/326, which promotes binding of XRCC4 to FBXW7
- SGK1 (Serine/threonine-protein kinase Sgk1) up-regulates FBXW7 by phosphorylation at Ser227 (QQRRRITsVQPPTGL).
  Evidence (PMID 21147854; Homo sapiens, leukemia cell): Here, we report that the serum- and glucocorticoid-inducible protein kinase sgk1 remarkably reduced the protein stability of the active form of notch1 through fbw7activated sgk1 phosphorylated fbw7 at serine 227
- STYX (Serine/threonine/tyrosine-interacting protein) down-regulates the activity of FBXW7 by binding.
  Evidence (PMID 28007894; Homo sapiens): STYX acts as a direct inhibitor of FBXW7, affecting the cellular levels of its substrates. Furthermore, we find that levels of STYX and FBXW7 are anti-correlated in breast cancer patients,
- PLK2 (Serine/threonine-protein kinase PLK2) down-regulates FBXW7 by phosphorylation at Ser176 (KRKLDHGsEVRSFSL).
  Evidence (PMID 22399798; Homo sapiens): Plk2 regulates centriole duplication through phosphorylation-mediated degradation of fbxw7 (human cdc4).Plk2 phosphorylates fbxw7 on serine 176
- PRKCA (Protein kinase C alpha type) down-regulates the activity of FBXW7 by phosphorylation at Ser18 (KRRRTGGsLRGNPSS).
  Evidence (PMID 28850619; Homo sapiens, HeLa cell): Here, we report that Fbw7α, the only Fbw7 isoform detected in eggs, is phosphorylated by PKC (protein kinase C) at a key residue (S18) in a manner coincident with Fbw7α inactivation.
- PRKCI (Protein kinase C iota type) down-regulates the activity of FBXW7 by phosphorylation at Ser18 (KRRRTGGsLRGNPSS).
  Evidence (PMID 28850619; Homo sapiens, HeLa cell): Here, we report that Fbw7α, the only Fbw7 isoform detected in eggs, is phosphorylated by PKC (protein kinase C) at a key residue (S18) in a manner coincident with Fbw7α inactivation.
- TRIM25 (E3 ubiquitin/ISG15 ligase TRIM25) down-regulates the activity of FBXW7 by ubiquitination at Lys412 (VWSAVTGkCLRTLVG).
  Evidence (PMID 31186535; Homo sapiens, HEK-293T cell): This newly stabilized TRIM25 then directly ubiquitinates Lys412 of FBXW7α, a core subunit of the SKP1-Cullin-F-box (SCF) ubiquitin ligase complex involved in Myc ubiquitination, thereby stabilizing Myc.